Caption: Simplified diagram of the potential pathways involved in the mammalian acoustic startle reflex and its modification by pre-pulse inhibition (PPI). There is a di-synaptic pathway from the cochlea to the cochlear root nucleus (CRN) and then to the medial facial nucleus (MFN) that innervates the posterior auricular muscle (PAM). There is also a tri-synaptic pathway from the CRN to the caudal pontine reticular formation (PnC) and then the facial nucleus. These are very short-latency pathways (thick black arrows). There is also a short-latency acoustic pathway which mediates PPI that is shown by the thick red arrows from the cochlea to the ventral cochlear nucleus (VCN), ventral nucleus of the trapezoid body (VNTB) and then to the CRN. Other pathways start at the cochlear nucleus and involve structures such as the periolivary nuclei (PON), dorsal nucleus of the lateral lemniscus (DNLL) and the central nucleus of the inferior colliculus (CIC). The CIC projects to the external nucleus of the inferior colliculus (ECIC) which has connections to both the superior colliculus (SC) and directly to the pedunculopontine tegmental nucleus (PPTg). The SC may project directly to the dorsolateral facial nucleus (DLFN) but the main input to the DLFN is from the PnC. Thus the PPTg may provide a longer latency route (shown by the thin blue arrows) for mediating multimodal PPI.
Paper: Gap-induced inhibition of the post-auricular muscle response in humans and guinea pigs. Caroline A. Wilson, et al. Hear Res. 2019 Mar 15;374:13-23. PMC6408328, Fig. 1
Pathway figure: Simplified diagram of the potential pathways involved in the mammalian acoustic startle reflex and its modification by pre-pulse inhibition (PPI)
